Gene cluster studied by experiment.
Organism: Zobellia galactanivorans
Genome: FP476056.1, 288677-292362
Loci: ZOBELLIA_234-ZOBELLIA_236
Evidence: microarray
PMID: 28983288

Genes in order:

ZOBELLIA_234, 1-864 (-): Alpha/beta hydrolase-fold protein
ZOBELLIA_235, 1052-1615 (-): signal transduction protein, TetR_N
ZOBELLIA_236 (cgkA), 2046-3686 (+): CAZyme, GH16_17 + CBM16

Name of this entry: carrageenan degradation locus of Zobellia galactanivorans (PUL0318).